NOP58: pathway-derived functional interactions
Reactome functional interaction network. Organism: Homo sapiens.

- NOP58 is acted on by [activation, catalysis] EXOSC10, EXOSC5, MTREX, XRN2.
- NOP58 is acted on by [activation, same complex, shared input] FCF1, HEATR1, NOL11, NOL6, RPS14, RPS2, RPS6, RPS7, RPS9, RRP36, RRP7A, UTP15, UTP18, UTP4, WDR43, WDR75.
- NOP58 is acted on by [activation] BOP1, FTSJ3, NCL, NIP7, NOL12, RBM28, RPS11, RPS13, RPS15A, RPS16, RPS23, RPS24, RPS27, RPS27L, RPS28, RPS3A, RPS5, RPS8, RRP1.
- NOP58 is acted on by [catalysis, shared input] SUMO1, SUMO2, UBE2I.
- NOP58 is acted on by [catalysis] C1D, EXOSC1, EXOSC2, EXOSC3, EXOSC4, EXOSC6, EXOSC7, EXOSC8, EXOSC9, MPHOSPH6.
- NOP58 is functionally linked, without direction, to [same complex] BMS1, DCAF13, DDX47, DDX49, DDX52, DHX37, EMG1, FBL, IMP3, IMP4, KRR1, MPHOSPH10, NOC4L, NOP14, NOP56, PDCD11, PWP2, RCL1, RRP9, SNU13, TBL3, UTP11, UTP14A, UTP20, UTP25, UTP3, UTP6, WDR3, WDR36, WDR46.